spermidine biosynthesis I (MetaCyc pathway)

2 reactions in ModelSEED biochemistry, ordered through shared intermediates.

1. S-Adenosyl-L-methionine + H+ => CO2 + S-Adenosylmethioninamine
  S-adenosyl-L-methionine carboxy-lyase [(5-deoxy-5-adenosyl)(3-aminopropyl)methylsulfonium-forming], rxn00127; EC 4.1.1.50
2. Putrescine + S-Adenosylmethioninamine => H+ + 5-Methylthioadenosine + Spermidine
  S-adenosylmethioninamine:putrescine 3-aminopropyltransferase, rxn01406; EC 2.5.1.16

Classes: Spermidine Biosynthesis; L-methionine Salvage; L-methionine Biosynthesis; Amine and Polyamine Biosynthesis; Proteinogenic Amino Acid Biosynthesis; Amino Acid Biosynthesis

Contained in: superpathway of polyamine biosynthesis II; superpathway of polyamine biosynthesis I; L-methionine salvage cycle III; L-methionine salvage cycle I (bacteria and plants); superpathway of arginine and polyamine biosynthesis